Equation: (E)-1-(glutathione-S-yl)-2-(1H-indol-3-yl)acetohydroximate + H2O = (E)-1-(glycyl-L-cystein-S-yl)-2-(1H-indol-3-yl)acetohydroximate + L-glutamate
Left side:
- (E)-1-(glutathione-S-yl)-2-(1H-indol-3-yl)acetohydroximate [(E)-1-(glutathion-S-yl)-2-(indol-3-yl)acetohydroximate(1−)]: CHEBI:136444; formula C20H24N5O7S, charge -1; SMILES [NH3+][C@@H](CCC(=O)N[C@@H](CS/C(Cc1c[nH]c2ccccc12)=N/O)C(=O)NCC(=O)[O-])C(=O)[O-]
- H2O [water]: CHEBI:15377; formula H2O, charge 0; SMILES O
Right side:
- (E)-1-(glycyl-L-cystein-S-yl)-2-(1H-indol-3-yl)acetohydroximate [S-[(E)-N-hydroxy-2-(indol-3-yl)ethanimidoyl]-L-cysteinylglycine zwitterion]: CHEBI:136831; formula C15H18N4O4S, charge 0; SMILES [NH3+][C@@H](CS/C(Cc1c[nH]c2ccccc12)=N/O)C(=O)NCC(=O)[O-]
- L-glutamate [L-glutamate(1−)]: CHEBI:29985; formula C5H8NO4, charge -1; SMILES [NH3+][C@@H](CCC(=O)[O-])C(=O)[O-]
Reaction SMILES (left to right): [NH3+][C@@H](CCC(=O)N[C@@H](CS/C(CC1=CNC2=C1C=CC=C2)=N/O)C(=O)NCC(=O)[O-])C(=O)[O-].[H]O[H]>>[NH3+][C@@H](CS/C(C/C1=C/NC2=C1C=CC=C2)=N/O)C(=O)NCC(=O)[O-].[NH3+][C@@H](CCC(=O)[O-])C(=O)[O-]
Status: approved, chemically balanced.

Enzymes curated in Swiss-Prot (3 proteins, 1 organisms):
- Arabidopsis thaliana (Mouse-ear cress): GGP3 (Q9M0A5; experimental; PMID:21712415); GGP2 (Q9M0A6; by similarity); GGP1 (Q9M0A7; experimental; PMID:21712415)

Literature: PMID:21712415

Enzyme classification: EC 3.4.19.16, glucosinolate gamma-glutamyl hydrolase
Cross-references: MetaCyc RXN-11429; KEGG R11793
Rhea entry RHEA:52764.
